Pathway figure: Process of Hedgehog pathway begins on binding of specific ligands such as exo-secretion ligand Shh bind to the trans-membrane receptor PATCHED1 (PTCH1) it initiates the HH-GLI pathway
Paper: Colon cancer stem cells: Potential target for the treatment of colorectal cancer. Riya Gupta, et al. Cancer Biol Ther. 2019;20(8):1068-1082. PMC6606008, F2
Text mining of the figure suggests these Homo sapiens genes: PTCH1, SMO, ARRB2, SUFU, GSK3B

Caption: The process of Hedgehog pathway begins on binding of specific ligands such as exo-secretion ligand Shh bind to the trans-membrane receptor PATCHED1 (PTCH1) it initiates the HH-GLI pathway. Binding of this ligand to the receptor inhibits SMOOTHENED (SMO) protein leading to its translocation to primary villi of the cell and inhibition of GLI repressors (mostly GLI3R) and activation of intracellular signaling cascade. The cascade causes translocation and nuclear activation of the transcription factor Gli2. In parallel to this, the transcription factor Gli2 is upregulated playing an important role in cell proliferation, regulation and cell fate determination by turning on specific gene expression. It also causes transcription of three GLI zinc finger transactivation factors PTCH1, GLI1, HIP. Targeted inhibition of SMO and GLI1 could lead to cell death. Therefore, directly or indirectly inhibiting HH-GLI pathway could potentially eradicate the tumor and CSC population in the tumor.,.
